Xanthenes
Mus musculus, Comparative Toxicogenomics Database, MeSH D014966

Interactions in context:
- closantel results in increased susceptibility to [ABCB1A protein results in increased transport of Xanthenes] (PMID 20513441)
- Ivermectin results in increased susceptibility to [ABCB1A protein results in increased transport of Xanthenes] (PMID 20513441)
- Rafoxanide results in increased susceptibility to [ABCB1A protein results in increased transport of Xanthenes] (PMID 20513441)
- Triclabendazole results in increased susceptibility to [ABCB1A protein results in increased transport of Xanthenes] (PMID 20513441)
- triclabendazole sulfoxide results in increased susceptibility to [ABCB1A protein results in increased transport of Xanthenes] (PMID 20513441)
- valspodar results in increased susceptibility to [ABCB1A protein results in increased transport of Xanthenes] (PMID 20513441)
